Measured equilibrium constants and enthalpies of enzyme-catalysed reactions
L-arginine(aq) + glycine(aq) = L-ornithine(aq) + guanidinoacetate(aq)
  Ratner S.; Rochovansky O.; Arch. Biochem. Biophys.; 63 277 (1956). Method: spectrophotometry. Buffer: phosphate (0.067 mol dm-3).
  - K' 1.1, T 311.15 K, pH 7.5, rating B

Thermodynamics of the reactions of glycine amidinotransferase (EC 2.1.4.1), NIST TECRDB.